DNA polymerase delta subunit 2 (gene POLD2, UniProt P49004, BMDBP01112)

Organism: Bos taurus
Type: enzyme
General function: Replication, recombination and repair
Specific function: As a component of the trimeric and tetrameric DNA polymerase delta complexes (Pol-delta3 and Pol-delta4, respectively), plays a role in high fidelity genome replication, including in lagging strand synthesis, and repair. Pol-delta3 and Pol-delta4 are characterized by the absence or the presence of POLD4. They exhibit differences in catalytic activity. Most notably, Pol-delta3 shows higher proofreading activity than Pol-delta4. Although both Pol-delta3 and Pol-delta4 process Okazaki fragments in vitro, Pol-delta3 may also be better suited to fulfill this task, exhibiting near-absence of strand displacement activity compared to Pol-delta4 and stalling on encounter with the 5'-blocking oligonucleotides. Pol-delta3 idling process may avoid the formation of a gap, while maintaining a nick that can be readily ligated. Along with DNA polymerase kappa, DNA polymerase delta carries out approximately half of nucleotide excision repair (NER) synthesis following UV irradiation. Under conditions of DNA replication stress, required for the repair of broken replication forks through break-induced replication (BIR). Involved in the translesion synthesis (TLS) of templates carrying O6-methylguanine or abasic sites performed by Pol-delta4, independently of DNA polymerase zeta (REV3L) or eta (POLH). Facilitates abasic site bypass by DNA polymerase delta by promoting extension from the nucleotide inserted opposite the lesion. Also involved in TLS, as a component of the POLZ complex. Along with POLD3, dramatically increases the efficiency and processivity of DNA synthesis of the minimal DNA polymerase zeta complex, consisting of only REV3L and REV7.

Associated metabolites:
Pyrophosphate